MNXR154538: L Alaninylhistidine transport via diffusion extracellular to periplasm

Reaction: L alaninylhistidine [side 1] = L alaninylhistidine [side 2]
Mass and charge balanced. Transport between compartments.
Compounds:
- L alaninylhistidine (MNXM1092541; biggM:alahis)

The same reaction in each source database:
- BiGG ALAHIStex (L Alaninylhistidine transport via diffusion extracellular to periplasm): L alaninylhistidine [periplasm] = L alaninylhistidine [extracellular]
- BiGG EX_alahis_e (L alaninylhistidine exchange): L alaninylhistidine [model boundary] = L alaninylhistidine [extracellular]
